VF_1255 regulon
Vibrio shilonii AK1, RegPrecise 3

Biological process: Sugar utilization
Regulator family: LacI
Regulator locus tag: VSAK1_02684
Regulog: VF_1255 - Vibrionales
Regulator type: Transcription factor
Regulation mode: repressor
Size: 2 genes in 1 operons
Method: comparative genomics reconstruction; positions are relative to the first gene's start codon

Regulated operons:
- nhaX-malY. Site: CTCATGTAAGCGCTTACATGAA at -108 (score 7.8). Genes: nhaX (VSAK1_02689): Predicted sugar transporter, Na+/H+ antiporter family; malY (VSAK1_02694): beta-cystathionase; Maltose regulon modulator.
